# RASGRP1 (RAS guanyl releasing protein 1)

Organism: Homo sapiens
Source: PhosphoSitePlus regulatory sites

Modified sites with a known effect (1):
- T184 phosphorylation: RDWSRKLtQRIKSNT | process: signaling pathway regulation | PMID 15899849

Protein type: GEF; GEF, Ras
UniProt: O95267
